Relations of Homo sapiens SLC35B1 in Comparative Toxicogenomics Database, through Pathway Commons
Pathway Commons computed the links between genes from records about chemicals. Many just mean that two genes share a chemical or a treatment in the cited papers.

SLC35B1 is affected by CGP 52608 [PMID 28238834]; FR900359 [PMID 37730182]; Zinc deficiency [PMID 22171008]; alpha phellandrene [PMID 25075043]; atrazine [PMID 22378314]; benzo[a]pyrene [PMID 27901495]; bisphenol A [PMID 21786754, 25181051, 30903817, 32145629]; carbamazepine [PMID 25979313]; chenodeoxycholic acid [PMID 33819548]; copper(II) sulfate [PMID 19549813]; cyclosporin A [PMID 19770486, 20106945, 21632981, 25270620, 25562108, 27989131 and 1 more]; deoxycholic acid [PMID 33819548]; disodium selenite [PMID 18175754]; diuron [PMID 35967413]; doxorubicin [PMID 29803840]; glycochenodeoxycholic acid [PMID 33819548]; glycocholic acid [PMID 33819548]; glycodeoxycholic acid [PMID 33819548]; isotretinoin [PMID 20436886]; nefazodone [PMID 33819548]; rotenone [PMID 33512557]; sodium arsenite [PMID 34032870]; thapsigargin [PMID 22378314, 29453283]; tunicamycin [PMID 17127020, 22378314, 29453283]; valproic acid [PMID 23179753, 29154799].
SLC35B1 is in a complex with RORA.